MIOS (Homo sapiens): relations recorded in Comparative Toxicogenomics Database

MIOS is affected by (-)-demecolcine [PMID 23649840]; N(alpha)-methyl-L-tryptophan [PMID 31054353]; Resveratrol [PMID 23557933]; Selenium [PMID 19244175]; all-trans-retinoic acid [PMID 23724009]; cobalt dichloride [PMID 19320972]; copper(II) sulfate [PMID 19549813]; dicrotophos [PMID 28302478]; doxorubicin [PMID 29803840]; ethyl methanesulfonate [PMID 23649840]; formaldehyde [PMID 23649840]; hydrogen peroxide [PMID 20044591]; methyl methanesulfonate [PMID 23649840]; methylmercury chloride [PMID 28001369]; quercetin [PMID 21632981]; sodium arsenite [PMID 30528433]; temozolomide [PMID 31758290]; valproic acid [PMID 23179753, 27188386]; vorinostat [PMID 27188386].